MNXR196319: 4-coumaroyl-CoA:malonyl-CoA 4-coumaryltransferase (bisdemethoxycurcumin-forming)

Reaction: malonyl-CoA (MNXM1106093) + 2 (E)-4-coumaroyl-CoA (MNXM1363816) + H(+) (MNXM1) + H2O (WATER) = (1E,4Z,6E)-5-hydroxy-1,7-bis(4-hydroxyphenyl)hepta-1,4,6-trien-3-one (MNXM1371964) + 2 CO2 (MNXM13) + 3 CoA (MNXM727276)
Mass and charge balanced.
Compounds:
- malonyl-CoA (MNXM1106093; chebi:57384), C24H33N7O19P3S, charge -5, SMILES CC(C)(COP(=O)([O-])OP(=O)([O-])OC[C@H]1O[C@@H](N2C=NC3=C2N=CN=C3N)[C@H](O)[C@@H]1OP(=O)([O-])[O-])[C@@H](O)C(=O)NCCC(=O)NCCSC(=O)CC(=O)[O-]
- (E)-4-coumaroyl-CoA (MNXM1363816; chebi:85008), C30H38N7O18P3S, charge -4, SMILES CC(C)(COP(=O)([O-])OP(=O)([O-])OC[C@H]1O[C@@H](N2C=NC3=C2N=CN=C3N)[C@H](O)[C@@H]1OP(=O)([O-])[O-])[C@@H](O)C(=O)NCCC(=O)NCCSC(=O)/C=C/C1=CC=C(O)C=C1
- H(+) (MNXM1; mnx:PROTON), H, charge 1, SMILES [H+]
- H2O (WATER; mnx:WATER), H2O, charge 0, SMILES [H]O[H]
- (1E,4Z,6E)-5-hydroxy-1,7-bis(4-hydroxyphenyl)hepta-1,4,6-trien-3-one (MNXM1371964; chebi:228676), C19H16O4, charge 0, SMILES O=C(/C=C(O)/C=C/C1=CC=C(O)C=C1)/C=C/C1=CC=C(O)C=C1
- CO2 (MNXM13; chebi:16526), CO2, charge 0, SMILES O=C=O
- CoA (MNXM727276; chebi:57287), C21H32N7O16P3S, charge -4, SMILES CC(C)(COP(=O)([O-])OP(=O)([O-])OC[C@H]1O[C@@H](N2C=NC3=C2N=CN=C3N)[C@H](O)[C@@H]1OP(=O)([O-])[O-])[C@@H](O)C(=O)NCCC(=O)NCCS
EC numbers: 2.3.1.211 (bisdemethoxycurcumin synthase)

The same reaction in each source database:
- KEGG R10233 (4-coumaroyl-CoA:malonyl-CoA 4-coumaryltransferase (bisdemethoxycurcumin-forming)): 2 p-Coumaroyl-CoA + Malonyl-CoA + H2O <=> 3 CoA + Bisdemethoxycurcumin + 2 CO2
- MetaCyc RXN-13958 (curcuminoid synthase): 2 (E)-4-coumaroyl-CoA + malonyl-CoA + H2O + H+ => 3 coenzyme A + bisdemethoxycurcumin + 2 CO2
